An enzyme class
Reactions measured:
- H2O + Thioglucoside <-> Thiol + Sugar
- H2O + Glucobrassicin <-> D-Glucose + Sulfate + 3-Indoleacetonitrile + Sulfur
- H2O + Sinigrin <-> beta-D-Glucose + Sulfate + Allyl isothiocyanate

EC 3.2.1.147, thioglucosidase (SABIO-RK enzyme)
Other names: thioglucoside glucohydrolase; myrosinase; sinigrinase; sinigrase
Class: Hydrolases > Glycosidases > Hydrolysing O-glycosyl compounds